MNXR134884: 5-methyl-trans-hex-2-enoyl-ACP:NADP+ oxidoreductase (A-specific)

Reaction: NADP(+) (MNXM5) + 5-methyl-hexanoyl-ACP (MNXM8175) = NADPH (MNXM738702) + 5-methyl-trans-hex-2-enoyl-ACP (MNXM8176)
Not balanced or not checked.
Compounds:
- NADP(+) (MNXM5; chebi:58349), C21H25N7O17P3, charge -3, SMILES NC(=O)C1=CC=C[N+]([C@@H]2O[C@H](COP(=O)([O-])OP(=O)([O-])OC[C@H]3O[C@@H](N4C=NC5=C4N=CN=C5N)[C@H](OP(=O)([O-])[O-])[C@@H]3O)[C@@H](O)[C@H]2O)=C1
- 5-methyl-hexanoyl-ACP (MNXM8175; seedM:cpd11524)
- NADPH (MNXM738702; chebi:57783), C21H26N7O17P3, charge -4, SMILES NC(=O)C1=CN([C@@H]2O[C@H](COP(=O)([O-])OP(=O)([O-])OC[C@H]3O[C@@H](N4C=NC5=C4N=CN=C5N)[C@H](OP(=O)([O-])[O-])[C@@H]3O)[C@@H](O)[C@H]2O)C=CC1
- 5-methyl-trans-hex-2-enoyl-ACP (MNXM8176; seedM:cpd11523)
EC numbers: 1.3.1.0

The same reaction in each source database:
- ModelSEED rxn05387 (5-methyl-trans-hex-2-enoyl-ACP:NADP+ oxidoreductase (A-specific)): NADPH + H+ + 5-methyl-trans-hex-2-enoyl-ACP = NADP + 5-methyl-hexanoyl-ACP
